Mitochondrial Fatty Acid Beta-Oxidation

Organism: Homo sapiens
Source: Reactome R-HSA-77289; GO: fatty acid beta-oxidation (GO:0006635)

Beta-oxidation begins once fatty acids have been imported into the mitochondrial matrix by carnitine acyltransferases. The beta-oxidation spiral of fatty acids metabolism involves the repetitive removal of two carbon units from the fatty acyl chain. There are four steps to this process: oxidation, hydration, a second oxidation, and finally thiolysis. The last step releases the two-carbon acetyl-CoA and a ready primed acyl-CoA that takes another turn down the spiral. In total each turn of the beta-oxidation spiral produces one NADH, one FADH2, and one acetyl-CoA.
Further oxidation of acetyl-CoA via the tricarboxylic acid cycle generates additional FADH2 and NADH. All reduced cofactors are used by the mitochondrial electron transport chain to form ATP. The complete oxidation of a fatty acid molecule produces numerous ATP molecules. Palmitate, used as the model here, produces 129 ATPs.
Beta-oxidation pathways differ for saturated and unsaturated fatty acids. The beta-oxidation of saturated fatty acids requires four different enzymatic steps. Beta-oxidation produces and consumes intermediates with a trans configuration; unsaturated fatty acids that have bonds in the cis configuration require three separate enzymatic steps to prepare these molecules for the beta-oxidation pathway.
Evidence (PubMed): 10527676, 1431593, 11826276, 7951672

Parent pathway: Fatty acid metabolism
Contains the pathways:
- Propionyl-CoA catabolism
- mitochondrial fatty acid beta-oxidation of unsaturated fatty acids
- mitochondrial fatty acid beta-oxidation of saturated fatty acids

Steps (the source gives no order):

(1) ACAD10 dehydrogenates S-2MPDA-CoA
Equation: S-2MPDA-CoA + FAD -> FADH2 + S-2MDPDA-CoA
Location: mitochondrial matrix
Enzyme or catalyst: ACAD10, acyl-CoA dehydrogenase activity (EC 1.3.99.3)
Acyl-CoA dehydrogenase family member 10 (ACAD10) is a mitochondrial enzyme that can catalyse the alpha, beta-dehydrogenation of acyl-CoA esters. ACAD10 shows highest expression in foetal brain and is shown to be active only on S-2-methylpentadecenoyl-CoA (S-2MPDA-CoA), a C15 acyl-CoA. The S isomer is dehydrogenated to its respective 2,3-dehydroacyl-CoA product, S-2methyl-2,3-dehydropentadecenoyl-CoA (S-2MDPDA) (He et al. 2011).
Where:
  S-2MPDA-CoA = 2-methylpentadecenoyl-CoA
  S-2MDPDA-CoA = 2-methylpentadec-2-enoyl-CoA
Evidence (PubMed): 21237683

(2) ACOT2,9,THEM4,5 hydrolyse MCFA-CoA, LCFA-CoA
Equation: MCFA-CoA, LCFA-CoA + H2O -> MCFA, LCFA + CoA + H+
Location: mitochondrial matrix
Enzyme or catalyst: ACOT2,9, THEM4,5 dimer, fatty acyl-CoA hydrolase activity (EC 3.1.2.20)
The maintenance/regulation of cellular levels of free fatty acids and fatty acyl-CoAs (the activated form of free fatty acids) is extremely important, as imbalances in lipid metabolism can have serious consequences for human health. Acyl-coenzyme A thioesterases (ACOTs) hydrolyse the thioester bond in medium- to long-chain fatty acyl-CoAs (of C12-C18 lengths) (MCFA-CoA, LCFA-CoA) to their free fatty acids (MCFA, LCFA) (Cohen 2013, Hunt et al. 2012, Kirkby et al. 2010). ACOTs that function in the mitochondrion are ACOT2 (Hunt et al. 2006), ACOT9 (Kirkby et al. 2010), THEM4 dimer (Zhuravleva et al. 2012, Zhao et al. 2012) and THEM5 dimer (Zhuravleva et al. 2012). THEM4 is also functional in the cytosol and at the plasma membrane (Cohen 2013).
Where:
  MCFA-CoA, LCFA-CoA = any of LCFA-CoA, MCFA-CoA
  LCFA-CoA = long-chain fatty acyl-CoA(4-)
  MCFA-CoA = medium-chain fatty acyl-CoA(4-)
  MCFA, LCFA = any of LCFA, MCFA
  LCFA = long-chain fatty acid anion
  MCFA = medium-chain fatty acid anion
  CoA = coenzyme A(4-)
  ACOT2,9, THEM4,5 dimer = any of ACOT2, ACOT9, THEM5 dimer, THEM4 dimer
  THEM5 dimer = complex of 2 THEM5
  THEM4 dimer = complex of 2 THEM4
Evidence (PubMed): 23700546, 22465940, 22586271, 16940157, 20470824, 22871024

(3) an acyl-CoA + acetyl-CoA => a 3-oxoacyl-CoA + CoA
Equation: Ac-CoA + acyl-CoA -> 3OA-CoA + CoA
Location: mitochondrial matrix
Enzyme or catalyst: ACAA2 tetramer, acetyl-CoA C-acyltransferase activity (EC 2.3.1.16)
Mitochondrial 3-ketoacyl-CoA thiolase (ACAA2) is a mitochondrial matrix enzyme involved in fatty acid beta-oxidation, transferring the acyl group from acyl-CoA (acyl-CoA) to acetyl-CoA (Ac-CoA) to form 3-oxyoacyl-CoA (3OA-CoA) and CoA-SH (Abe et al. 1993, Middleton 1973).
Where:
  Ac-CoA = acetyl-CoA(4-)
  3OA-CoA = 3-oxo-fatty acyl-CoA(4-)
  ACAA2 tetramer = complex of 4 ACAA2
Evidence (PubMed): 4721607, 8241273

(4) MCAT transfers Mal from Mal-CoA to NDUFAB1
Equation: Malonyl-CoA [mitochondrial matrix] + NDUFAB1 {O-phosphopantetheine-L-serine at 112} [mitochondrial inner membrane] -> Mal-PPANT-S112-NDUFAB1 [mitochondrial inner membrane] + CoA [mitochondrial matrix]
Enzyme or catalyst: MCAT [mitochondrial matrix], [acyl-carrier-protein] S-malonyltransferase activity (EC 2.3.1.39)
The ACP (acyl carrier protein) NDUFAB1 is the cofactor protein that covalently binds all fatty acyl intermediates via a phosphopantetheine linkage during the synthesis of fatty acids. Mitochondrial malonyl-CoA-acyl carrier protein transacylase (MCAT, MT) catalyses the transfer of a malonyl moiety from malonyl-CoA (Mal-CoA) to the free thiol group of the phosphopantetheine arm of NDUFAB1, suggesting a possible role in fatty acid biosynthesis in the mitochondrion (Zhang et al. 2003).
Where:
  Mal-PPANT-S112-NDUFAB1: with O-phosphopantetheine-L-serine at 112
Evidence (PubMed): 12882974

(5) Cytosolic ACOTs hydrolyse MCFA-CoA, LCFA-CoA
Equation: MCFA-CoA, LCFA-CoA + H2O -> MCFA, LCFA + CoA-SH + H+
Location: cytosol
Enzyme or catalyst: Cytosolic ACOTs, THEM4, fatty acyl-CoA hydrolase activity (EC 3.1.2.20)
Positive regulators: PCTP
The maintenance/regulation of cellular levels of free fatty acids and fatty acyl-CoAs (the activated form of free fatty acids) is extremely important, as imbalances in lipid metabolism can have serious consequences for human health. Free fatty acids can act as detergents to disrupt membranes so their generation is normally tightly regulated to states where they will be rapidly consumed or sequestered. Acyl-coenzyme A thioesterases (ACOTs) hydrolyse the thioester bond in medium- to long-chain fatty acyl-CoAs (of C12-C18 lengths) (MCFA-CoA, LCFA-CoA) to their free fatty acids (MCFA, LCFA) (Cohen 2013, Hunt et al. 2012, Kirkby et al. 2010). ACOTs that function in the cytosol are ACOT1 (Hunt et al. 2005), ACOT11 (Adams et al. 2001), ACOT12 trimer (Swarbrick et al. 2014), ACOT13 tetramer (Cao et al. 2009, Cheng et al. 2006), ACOT7 hexamer (Hunt et al. 2005b) and ACOT7L dimer (Jiang et al. 2006).
Recent mouse studies reveals a key regulatory role for PCTP in lipid and glucose metabolism. Phosphatidylcholine transfer protein (PCTP aka STARD2) is a member of the steroidogenic acute regulatory protein (StAR)-related lipid transfer (START) domain superfamily, a functionally diverse group of proteins that share a unique structural motif for binding lipids. PCTP appears to limit access of fatty acids to mitochondria by binding to (Ersoy et al. 2013) and stimulating the activity of acyl-coenzyme A thioesterase 13 (ACOT13, aka Acyl-CoA thioesterase 13, THEM2), an enzyme that catalyses the hydrolysis of acyl-CoAs to their free fatty acids (Kawano et al. 2014). Ultimately, insulin signaling is downregulated (Kang et al. 2010).
Where:
  CoA-SH = coenzyme A(4-)
  Cytosolic ACOTs, THEM4 = any of ACOT1, ACOT11, ACOT12 trimer, ACOT13 tetramer, ACOT7 hexamer, ACOT7L dimer
  ACOT12 trimer = complex of 3 ACOT12
  ACOT13 tetramer = complex of 4 ACOT13
  ACOT7 hexamer = complex of 6 ACOT7
  ACOT7L dimer = complex of 2 ACOT7L
Evidence (PubMed): 23700546, 20338778, 25002576, 24732803, 23901139, 16934754, 15638818, 11696000, 22465940, 16940157, 19170545, 20470824, 16423998

(6) ACBD6 binds LCFA-CoA
Equation: LCFA-CoA + ACBD6 -> ACBD6:LCFA-CoA
Location: cytosol
Acyl-CoA-binding domain-containing protein 6 (ACBD6) has an acyl-CoA binding domain at its N terminus and two ankyrin motifs at its C terminus. ACBD6 binds long-chain acyl-CoAs (LCFA-CoA) with a strong preference for unsaturated, C18:1-CoA and C20:4-CoA, over saturated, C16:0-CoA substrates. ACBD6 is expressed in tissues and progenitor cells with functions in blood and vessel development (Soupene et al. 2008). A possible role of ACBD6 could be to protect membrane systems from the detergent nature of free acyl-CoAs by controlling their release to acyl-CoA-utilising enzymes (Soupene & Kuypers 2015).
Where:
  ACBD6:LCFA-CoA = complex of LCFA-CoA, ACBD6
Evidence (PubMed): 18268358, 26290611

(7) ACAD11 dehydrogenates BH-CoA
Equation: FAD + BH-CoA -> DHB-CoA + FADH2
Location: mitochondrial matrix
Enzyme or catalyst: ACAD11 [mitochondrial inner membrane], acyl-CoA dehydrogenase activity (EC 1.3.99.3)
Acyl-CoA dehydrogenase family member 11 (ACAD11) is a mitochondrial membrane-bound enzyme that can catalyse the alpha, beta-dehydrogenation of acyl-CoA esters. ACAD11 shows highest expression in the brain and is shown to dehydrogenate the C22 acyl-CoA behenoyl-CoA (BH-CoA) to 2,3-dehydrobehenoyl-CoA (DBH-CoA) (He et al. 2011).
Where:
  BH-CoA = docosanoyl-CoA(4-)
  DHB-CoA = 2,3-dehydrobehenoyl-CoA
Evidence (PubMed): 21237683

(8) ACSF2 ligates CoA-SH to MCFA
Equation: MCFA + ATP + CoA -> MCFA-CoA + AMP + PPi
Location: mitochondrial matrix
Enzyme or catalyst: ACSF2, long-chain fatty acid-CoA ligase activity (EC 6.2.1.3)
Acyl-coenzyme A synthetases (ACSs) catalyse the activation of fatty acids by thioesterification to CoA, the fundamental initial reaction in fatty acid metabolism. Mitochondrial acyl-CoA synthetase family member 2 (ACSF2) preferentially ligates CoA-SH to medium-chain fatty acids (MCFA), around C8 in length (Watkins et al. 2007).
Evidence (PubMed): 17762044

(9) DBI, ACBD7 bind MCFA-CoA and LCFA-CoA
Equation: DBI, (ACBD7) + MCFA-CoA, LCFA-CoA -> DBI,ACBD7:MCFA-CoA,LCFA-CoA
Location: endoplasmic reticulum lumen
Acyl-CoA-binding protein (DBI, aka ACBP) can bind medium- and long-chain acyl-CoA esters (MCFA-CoA, LCFA-CoA) with very high affinity. It is localised to the ER (and Golgi) and may function as an intracellular carrier of acyl-CoA esters (Hansen et al. 2008, Bloksgaard et al. 2014). Acyl-CoA-binding domain-containing protein 7 (ACBD7) shares around 60% sequence homology with DBI and is proposed to also bind fatty acyl-CoAs but its function is yet to be determined.
Where:
  DBI, (ACBD7) = any of DBI, ACBD7
  DBI,ACBD7:MCFA-CoA,LCFA-CoA = complex of DBI, (ACBD7), MCFA-CoA, LCFA-CoA
Evidence (PubMed): 24080521, 17953517

Members (sub-pathways included) (38): ACAA2, ACAD10, ACAD11, ACADL, ACADM, ACADS, ACADVL, ACBD6, ACBD7, ACOT1, ACOT11, ACOT12, ACOT13, ACOT2, ACOT7, ACOT7L, ACOT9, ACSF2, ACSM3, ACSM6, DBI, DECR1, ECHS1, ECI1, HADH, HADHA, HADHB, MCAT, MCEE, MECR, MMAA, MMUT, NDUFAB1, PCCA, PCCB, PCTP, THEM4, THEM5